MNXR160940: Phospholipase A2 (18:0/18:1(9Z)) (phosphatidylcholine)

Reaction: 1-18:0-2-lysophosphatidylcholine (MNXM1091651) + (9Z)-octadecenoate (MNXM1364393) = Phosphatidylcholine(18:0/18:1(9Z)) (MNXM1093751) + H2O (WATER)
Not balanced or not checked.
Compounds:
- 1-18:0-2-lysophosphatidylcholine (MNXM1091651; biggM:1agpc180)
- (9Z)-octadecenoate (MNXM1364393; chebi:30823), C18H33O2, charge -1, SMILES CCCCCCCC/C=C\CCCCCCCC(=O)[O-]
- Phosphatidylcholine(18:0/18:1(9Z)) (MNXM1093751; biggM:pc1801819Z)
- H2O (WATER; mnx:WATER), H2O, charge 0, SMILES [H]O[H]

The same reaction in each source database:
- BiGG PLA2PC_STC_OLE_c (Phospholipase A2 (18:0/18:1(9Z)) (phosphatidylcholine)): H+ + Octadecenoate (n-C18:1) + 1-18:0-2-lysophosphatidylcholine = H2O H2O + Phosphatidylcholine(18:0/18:1(9Z))
